Increase, Oxidative Stress leads to FOXJ1 Protein, Decreased
Key event relationship 2450, AOP-Wiki
Upstream event: Increase, Oxidative Stress
Downstream event: FOXJ1 Protein, Decreased

Taxa (evidence): Homo sapiens (high)
Life stages: All life stages
Sex: Mixed

Part of:
- Oxidative Stress Leading to Decreased Lung Function via Decreased FOXJ1 (AOP 425)

Description:
Oxidative stress (such as that caused by cigarette smoke exposure or irradiation) leads to decreased forkhead box J1 (FOXJ1) gene and protein expression, as well as to decreased FOXJ1 target gene expression (Brekman et al., 2014; Garcia-Arcos et al., 2016; Ishikawa and Ito, 2017; Milara et al., 2012; Valencia-Gattas et al., 2016). FOXJ1 is a key factor of multiple motile cilia assembly in the respiratory airways (Zhou and Roy, 2015). Thus oxidative stress blocks the multiple ciliogenesis program in the airway epithelium.

Weight of evidence:
Cigarette smoke-induced oxidative stress downregulates FOXJ1 expression at both the gene and protein levels in human lung cells in vitro (Milara et al., 2012; Brekman et al., 2014; Valencia-Gattas et al., 2016; Ishikawa and Ito, 2017). Oxidative stress induced by human respiratory syncytial virus reduces FOXJ1 mRNA levels, which can be restored by treatment with antioxidants or the phosphodiesterase 4 inhibitor roflumilast N-oxide (Akaike et al., 1990; Geiler et al., 2010; Mata et al., 2012). In mice, thoracic irradiation results in free radical generation and subsequent reduction in FOXJ1 mRNA expression (Bernard et al., 2012). Many genes that are transcriptionally regulated by FOXJ1 are also downregulated following exposure to cigarette smoke, which implies a reduction in FOXJ1 transcriptional activity (Brekman et al., 2014).

Biological plausibility:
The negative association between cigarette smoke exposure and FOXJ1 levels in airways was shown in multiple studies and can be estimated as a strong linkage. Yet, the notion that oxidative stress as a result of cigarette smoke exposure is leading to decreased FOXJ1 levels is not well demonstrated. As a complex mixture of thousands of chemicals, cigarette smoke exposure could lead to reduced FOXJ1 levels via different routes. Indirect evidence, such as antioxidant molecules that restore cigarette smoke exposure-reduced FOXJ1 levels, as well evidences from other oxidative stress generating insults that decrease FOXJ1 levels add confidence to this KER. However, studies showing a link between oxidative stress generating agents and reduced FOXJ1 levels are scarce. Collectively, the empirical evidence and uncertainties of the linkage imply a moderate ranking for the KER.

Empirical evidence:
Whole cigarette smoke exposed normal human bronchial epithelial cells (HBECs) had significantly lower FoxJ1 protein levels than air-exposed controls (by immunofluorescence). In addition, FOXJ1 mRNA levels were reduced in whole smoke-exposed differentiating and differentiated HBECs (by TaqMan quantitative RT-PCR)(Valencia-Gattas et al., 2016).
Treatment with cigarette smoke extract (CSE) significantly down-regulated FOXJ1 mRNA and protein levels in differentiating human airway basal cells in air–liquid interface (ALI) cultures (by TaqMan qRT-PCR and Western blot analysis) (Brekman et al., 2014).
Treatment with cigarette smoke extract (CSE) reduced FOXJ1 gene and protein expression in differentiated HBECs through an IL13-mediated mechanism (by RT-qPCR and Western blot analysis) (Milara et al., 2012). Treatment with roflumilast N-oxide (which reduced intracellular reactive oxygen species levels) prevented FOXJ1 loss in CSE-treated cells (Milara et al., 2012).
Exposure of 3D co-cultures of HBECs and fibroblasts to whole cigarette smoke decreased FOXJ1 gene expression in a concentration-dependent manner (by TaqMan quantitative RT-PCR) (Ishikawa and Ito, 2017).
Human respiratory syncytial virus (RSV) infections involve reactive oxygen intermediates (ROIs) that cause cellular damage (Akaike et al., 1990; Mata et al., 2012). Treatment with the free radical scavenger N-acetylcysteine (NAC) reduced the RSV inflammatory response (Geiler et al., 2010). RSV infection reduced FOXJ1 gene expression (by RT-PCR), which was restored in a dose-dependent manner by NAC treatment (Mata et al., 2012). In another study, FOXJ1 mRNA levels were consistently low after RSV infection and were restored with roflumilast N-oxide (Mata et al., 2013).
Thoracic irradiation reduced FOXJ1 mRNA levels in mouse lungs (Bernard et al., 2012). Irradiation causes excessive levels of free radicals and associated lipid peroxidation, damage to DNA, proteins, leading to wide-spread cellular damage (Azzam et al., 2012; Koc et al., 2003; Rodrigues-Moreira et al., 2017; Shirazi et al., 2013).
The expression of cilia-related transcription factor genes, including FOXJ1, RFX2, and RFX3 was significantly down-regulated by CSE treatment. The expression of cilia motility and structural integrity genes, including DNAI1, DNAH5, DNAH9, DNAH10, DNAH11, and SPAG6 was also significantly down-regulated by CSE treatments (Brekman et al., 2014). Many of these genes (RFX2, RFX3, DNAI1, DNAH9, DNAH11, SPAG6) are transcriptionally regulated by FOXJ1 (Causal biological network database, 2019). The downregulation of FOXJ1-controlled genes infer reduced FOXJ1 transcription factor activity. Indeed, overexpression of FOXJ1 led to partial restoration of CSE treatment-induced downregulation of cilia-related genes (Brekman et al., 2014).

Uncertainties and inconsistencies:
Schamberger et al. did not find any alterations in FOXJ1 mRNA levels or FOXJ1 target gene (DNAI1, DNALI1, SPAG6, TEKT1) transcription upon exposure of HBECs to 2.5% or 5% CSE for 28 days. However, in this study, cigarette smoke exposure reduced ciliated cell numbers (Schamberger et al., 2015).
The evidences listed suggest several mechanisms on how oxidative stress could lead to decreased FOXJ1 levels, including EGFR-, MCIDAS- or IL-13-mediated mechanisms. Most of the studies, however, do not corroborate on how oxidative stress mechanistically leads to reduced FOXJ1 levels. Since there are several other factors (GMNC, NOTCH, ULK4 etc.) known to regulate FOXJ1 levels, further pathways might be involved in passing the oxidative stress signal to FOXJ1.

Known modulating factors:
Unknown

Quantitative understanding:
High oxidative stress causes reduction in FOXJ1 levels measured at 24 h and for up to 15 days after exposure to an oxidative stress-causing agent. The data on cigarette smoke-reduced FOXJ1 levels are convincing. Indirect evidence such as antioxidants restoring CS-reduced FOXJ1 levels suggest that oxidative stress plays a major role in the CS-induced effects (Milara et al., 2012). However, given the complexity of the CS mixtures (Baumung et al., 2016), we cannot exclude that factors other than oxidative stress are involved in FOXJ1 level reduction. Other sources of oxidative stress such as RSV infection or GY radiation reduce FOXJ1 levels to similar degree as CS-caused FOXJ1 reduction. Based on the available evidence, we classify the quantitative understanding of this KER as moderate.

Response-response relationship:
Normal HBECs were exposed to whole cigarette smoke from 3R4F research grade cigarettes using the Vitrocell® VC 10® Smoking Robot (35-mL puff volume, 2 s duration and 1 min between puffs or air as a control). Differentiated cells were exposed every 2 d for 5 d (3 exposures), and samples were collected 48 h after treatment. Differentiating cells were exposed 3 times per week to smoke from 1 cigarette, and samples were collected after 14, 21 and 27 days. FOXJ1 protein and mRNA levels decreased 2.5-fold in differentiated and 2-fold in differentiating normal HBECs. There was a significantly lower percentage of FOXJ1-positive cells following whole smoke exposure at day 27 (4.3 +/- 4.2% vs. 13.0 +/- 7.3%, air) (Valencia-Gattas et al., 2016).
CSE was obtained from one Marlboro Red commercial cigarette bubbled in 12.5 mL of differentiation medium that was then filtered (0.2-µm pore filter). The absorbance was measured at 320 nm on a spectrophotometer, and the optical density of 1 was defined as 100% CSE. HBECs were differentiated at the air-liquid interface while being exposed to 0, 3, and 6% CSE between days 5 and 28. Treatment with 3% and 6% CSE reduced FOXJ1 mRNA levels to approx. 65% and 55% of control levels, respectively. Treatment of differentiating cultures with 3% CSE reduced FOXJ1 protein levels by 2-fold by day 28 (Brekman et al., 2014).
The smoke of one 2R4F research cigarette was bubbled into a flask containing 25 mL of pre-warmed (37°C) differentiation medium using a respiratory pump model (Harvard Apparatus Rodent Respirator 680, Harvard Apparatus, Holliston, MA, USA) that generates three puffs/min; 35 mL per each puff of 2-s duration with a volume of 0.5 cm above the filter. The solution was then filtered (0.22 µm pore size) to remove particles and the tar phase. The resulting sterile solution was defined as 100% CSE and used within 30 min of preparation. Treatment of differentiated human bronchial epithelial cells with 10% CSE decreased FOXJ1 expression by about 40% at 24 h and 70% at 72 h exposure (Milara et al., 2012).
3R4F reference cigarettes were smoked in accordance with the ISO smoking protocol (35-mL puffs of 2 s each minute). Whole cigarette smoke, generated by a VC10 smoking robot, was released into a mixing device in 2.8-s exhaust and diluted with humidified clean air at 1.0 L/min dilution flow. Diluted smoke was introduced into the CULTEX RFS module and guided into the exposure chamber (5 mL/min) using a vacuum pump to expose 3D co-cultures of HBECs and fibroblasts. FOXJ1 mRNA levels were reduced to 60% and 40% of the control after exposure to CS from 1 or 4 cigarettes, respectively (Ishikawa and Ito, 2017).
RSV infection elicits reactive oxygen intermediate-mediated effects manifested by changes in the expression of NRF2 and HMOX-1 genes (approx. 6- and 9-fold increase at day 15 post-RSV infection, respectively), H2O2 generation (7-fold increase in intracellular levels at day 15 post-infection) and severe reduction in total antioxidant capacity. These data together indicate the presence of oxidative stress following infection which leads to decreased FOXJ1 mRNA levels (ca. 25% of control at 15 days post-RSV infection (Mata et al., 2012) and ca. 45% of control at 10 days after RSV infection (Mata et al., 2013).
FOXJ1 mRNA levels were reduced by 50% in murine lungs 14 days after thoracic irradiation at 15 Gy (Bernard et al., 2012).

Time scale:
Whole cigarette smoke exposure from one 3R4F research grade cigarette using the Vitrocell® VC 10® Smoking Robot (35-mL puff volume, 2-s duration and 1 min between puffs or air as a control) once a day on alternate days for 5 days decreased FOXJ1 mRNA levels by 2.5-fold in differentiated HBECs (Valencia-Gattas et al., 2016).
Whole cigarette smoke exposure from one 3R4F research grade cigarette using the Vitrocell® VC 10® Smoking Robot (35-mL puff volume, 2-s duration and 1 min between puffs or air as a control) for 3 times per week for 4 weeks (27 days) decreased FOXJ1 mRNA levels by 2-fold in differentiating HBECs (Valencia-Gattas et al., 2016).
Treatment of differentiating HBECs (between days 5 and 28 of the air-liquid interface) with 3% CSE reduced FOXJ1 protein levels by 2-fold by day 28. Treatment of differentiating HBECs with 6% CSE reduced FOXJ1 protein levels by approx. 55% by day 28 (Brekman et al., 2014).
Treatment of differentiated human bronchial epithelial cells with 10% CSE decreased FOXJ1 expression by about 40% at 24 h and ca. 70% at 72 h (Milara et al., 2012).
Repeated exposure of 3D bronchial epithelial cultures to whole smoke of 4 cigarettes (every other day, treatment started on ALI culture day 7) resulted in a 2.5-fold decrease of FOXJ1 mRNA levels by day 21 (Ishikawa and Ito, 2017).
At 15 days post-RSV infection, FOXJ1 mRNA levels were 4-fold reduced compared to untreated samples (Mata et al., 2012). In another study from the same group, FOXJ1 mRNA levels were reduced to 45% of the FOXJ1 levels in uninfected sample at 10 days post-RSV infection (Mata et al., 2013).
At 7 and 14 days after 15 GY thoracic irradiation, FOXJ1 mRNA levels were reduced to approx. 70% and 50% of controls, respectively (Bernard et al., 2012).

Feedback loops:
Unknown

References:
Akaike, T., Ando, M., Oda, T., Doi, T., Ijiri, S., Araki, S., et al. (1990). Dependence on O2- generation by xanthine oxidase of pathogenesis of influenza virus infection in mice. J. Clin. Invest. 85, 739-745.
Azzam, E.I., Jay-Gerin, J.P., and Pain, D. (2012). Ionizing radiation-induced metabolic oxidative stress and prolonged cell injury. Cancer Lett. 327, 48-60.
Baumung, C., Rehm, J., Franke, H., and Lachenmeier, D.W. (2016). Comparative risk assessment of tobacco smoke constituents using the margin of exposure approach: the neglected contribution of nicotine. Sci. Rep. 6, 35577.
Bernard, M.E., Kim, H., Rajagopalan, M.S., Stone, B., Salimi, U., Rwigema, J.C., et al. (2012). Repopulation of the irradiation damaged lung with bone marrow-derived cells. In Vivo 26, 9-18.
Brekman, A., Walters, M.S., Tilley, A.E., and Crystal, R.G. (2014). FOXJ1 prevents cilia growth inhibition by cigarette smoke in human airway epithelium in vitro. Am. J. Respir. Cell Mol. Biol. 51, 688-700.
Garcia-Arcos, I., Geraghty, P., Baumlin, N., Campos, M., Dabo, A.J., Jundi, B., et al. (2016). Chronic electronic cigarette exposure in mice induces features of COPD in a nicotine-dependent manner. Thorax 71, 1119-1129.
Ishikawa, S., and Ito, S. (2017). Repeated whole cigarette smoke exposure alters cell differentiation and augments secretion of inflammatory mediators in air-liquid interface three-dimensional co-culture model of human bronchial tissue. Toxicol. In Vitro 38, 170-178.
Koc, M., Taysi, S., Buyukokuroglu, M.E., and Bakan, N. (2003). Melatonin protects rat liver against irradiation-induced oxidative injury. J. Radiat. Res. 44, 211-215.
Mata, M., Martinez, I., Melero, J.A., Tenor, H., and Cortijo, J. (2013). Roflumilast inhibits respiratory syncytial virus infection in human differentiated bronchial epithelial cells. PLoS One 8, e69670.
Mata, M., Sarrion, I., Armengot, M., Carda, C., Martinez, I., Melero, J.A., et al. (2012). Respiratory syncytial virus inhibits ciliagenesis in differentiated normal human bronchial epithelial cells: effectiveness of N-acetylcysteine. PloS One 7, e48037.
Milara, J., Armengot, M., Bañuls, P., Tenor, H., Beume, R., Artigues, E., et al. (2012). Roflumilast N-oxide, a PDE4 inhibitor, improves cilia motility and ciliated human bronchial epithelial cells compromised by cigarette smoke in vitro. Br. J. Pharmacol. 166, 2243-2262.
Rodrigues-Moreira, S., Moreno, S.G., Ghinatti, G., Lewandowski, D., Hoffschir, F., Ferri, F., et al. (2017). Low-Dose Irradiation Promotes Persistent Oxidative Stress and Decreases Self-Renewal in Hematopoietic Stem Cells. Cell Rep. 20, 3199-3211.
Schamberger, A.C., Staab-Weijnitz, C.A., Mise-Racek, N., and Eickelberg, O. (2015). Cigarette smoke alters primary human bronchial epithelial cell differentiation at the air-liquid interface. Sci. Rep. 5, 8163.
Shirazi, A., Mihandoost, E., Ghobadi, G., Mohseni, M., and Ghazi-Khansari, M. (2013). Evaluation of radio-protective effect of melatonin on whole body irradiation induced liver tissue damage. Cell J. 14, 292-297.
Valencia-Gattas, M., Conner, G.E., and Fregien, N.L. (2016). Gefitinib, an EGFR Tyrosine Kinase inhibitor, Prevents Smoke-Mediated Ciliated Airway Epithelial Cell Loss and Promotes Their Recovery. PloS One 11, e0160216.
Zhou, F., and Roy, S. (2015). SnapShot: Motile Cilia. Cell 162, 224 (e221).